EC 1.1.1.129: L-threonate 3-dehydrogenase (BRENDA)
Reaction: L-threonate + NAD+ = 3-dehydro-L-erythronate + NADH + H+
Class: Oxidoreductases > Acting on the CH-OH group of donors > With NAD+ or NADP+ as acceptor
Synonyms: L-threonic acid dehydrogenase, S-adenosyl-L-methionine:myo-inositol 4-O-methyltransferase, threonate dehydrogenase
KEGG pathways: Ascorbate and aldarate metabolism

Protein in Pseudomonas sp.: studied in [Aspen 1964]
Natural substrates and products in Pseudomonas sp.: L-threonate + NAD+ -> 3-dehydro-L-threonate + NADH [Aspen 1964]
Cofactors in Pseudomonas sp.: NAD+ (cannot be replaced by NADP+) [Aspen 1964]
Inhibitors (-) in Pseudomonas sp.: hydrazine (inhibitory at 100 mM) [Aspen 1964]; hydroxylamine (inhibitory at 100 mM) [Aspen 1964]
Specific activity in Pseudomonas sp.: 124 µmol/min/mg [Aspen 1964]
Source tissue in Pseudomonas sp.: cell culture (inducible by growing in L-threonate-containing medium) [Aspen 1964]
pH optimum in Pseudomonas sp.: 10.8 (oxidation reaction) [Aspen 1964]
pH range in Pseudomonas sp.: 8.9-11.5 (50% of maximal activity at pH 8.9 and pH 11.5) [Aspen 1964]
Storage in Pseudomonas sp.: -15°C, 30 mM Tris-HCl, pH 7.5, 5 mM 2-mercaptoethanol, 0.5 M NaCl, 44% retaining activity after 8 weeks [Aspen 1964]
Purification in Pseudomonas sp.: 100fold purification, calcium phosphate gel [Aspen 1964]

References:
[Aspen 1964] Aspen, A.J.; Jakoby, W.B. L-threonic acid dehydrogenase: Purification and properties (1964), J. Biol. Chem., 239, 710-713.